Regulon: CTA8 regulon (part 1 of 4)
Species: Candida albicans SC5314
Database: YEASTRACT+
Systematic name: C1_09170W_A
Product: stress-responsive transcription factor
Targets: 4865 genes: 1544 with DNA binding evidence, 4499 with expression evidence, 1178 with both
Sign: positive means that the factor raises the gene's expression

ChIP-seq (direct evidence; PMID 27226156). Strain SC5314. Condition: 15 min heatshock (42.C). Genes bound (103):
ACE2, ADAEC, AHA1, ALO1, ALS1, ALS3, ALS4, ASR1, BOI2, BUL1, C1_01970W_A, C1_02440C_A, C1_02800W_A, C1_03950C_A, C1_06320W_A, C1_06540C_A, C1_09520C_A, C1_11270W_A, C1_14090W_A, C1_14580C_A, C2_01750C_A, C2_03460C_A, C2_03900C_A, C2_04080W_A, C2_06570C_A,
C2_09980W_A, C4_00750C_A, C4_01230C_A, C4_06170C_A, SRG1, C5_04420W_A, C6_00290W_A, C6_00760W_A, C6_00920W_A, C7_00350C_A, C7_04090C_A, CCP1, CDC37, CDC48, CPR6, CRD2, CR_00130C_A, CR_00290W_A, CR_00910W_A, CR_02270C_A, CR_03120W_A, CR_03780C_A, CR_03870W_A, CR_05800C_A, CR_08420W_A,
CR_09240C_A, CTA8, CTF1, CYC1, CYP1, ERG2, GAP1, GIT3, GLX3, GOR1, GPX2, GPX3, GRP2, HCH1, HSP104, HSP21, HSP60, HSP70, HSP78, HSP90, IFA14, ITR1, KAR2, MDJ1, MGE1,
MIA40, MNN24, MSI3, PDC11, PGA56, PGA62, POR1, ROB1, RPM2, RPN4, RPS27A, SBA1, SBP1, SGT2, SIS1, SOK1, SSA2, SSC1, STI1, TRX1, TSA1, TSA1B, YDJ1, YWP1, ZCF35,
ZPR1, ZWF1, C7_00650W_A

ChIP-seq (direct evidence; PMID 27226156). Strain SC5314. Condition: YPD 30.C. Genes bound (48):
ACE2, ADAEC, AHA1, ASR1, C1_02440C_A, C1_06320W_A, C1_11270W_A, C2_04080W_A, C2_06570C_A, C4_00750C_A, C6_00760W_A, C6_00920W_A, C7_00350C_A, CCP1, CDC37, CPR6, CR_00910W_A, CR_02270C_A, CR_03780C_A, CR_03870W_A, CR_08420W_A, CR_09240C_A, CTA8, CYP1, GIT3,
GLX3, GOR1, GRP2, HCH1, HSP104, HSP21, HSP60, HSP70, HSP78, HSP90, KAR2, MNN24, MSI3, RPN4, SBA1, SBP1, SIS1, SSA2, STI1, YDJ1, ZPR1, ZWF1, C7_00650W_A

ChIP-seq (direct evidence; PMID 29590106). Strain SN95. Condition: Control, YPD, 30.C. Genes bound (1178):
AAF1, AAT1, ABC1, ACE2, ACF2, ACH1, ACS2, ACT1, ADA2, ADAEC, ADE2, ADH1, ADH3, AGP2, AHA1, AHP1, AHP2, AHR1, AKR1, ALD5, ALG6, ALO1, ALR1, ALS1, ALS3,
ALS4, ALS6, ALS7, AMN1, AMO2, ANB1, ANT1, AOX1, AOX2, APE3, APN2, AQY1, ARF3, ARG4, ARL1, ARO10, ARR3, ASC1, ASG7, ASM3, ASN1, ASR1, ATO9, ATP3, ATS1,
AXL1, BCY1, BEM2, BIG1, BLM3, BMT1, BNI4, BOI2, BRG1, BUB2, BUD14, BUD5, BUL1, BZZ1, C1_00210C_A, C1_00330C_A, C1_00410C_A, C1_00420W_A, ATG18, C1_00530C_A, C1_00540C_A, C1_00790W_A, C1_01040W_A, C1_01130W_A, GAC1,
C1_01220C_A, C1_01250W_A, C1_01360C_A, HOT1, C1_01510W_A, C1_01630W_A, C1_01710W_A, NRI2, C1_01890C_A, C1_01950C_A, C1_01970W_A, C1_02240W_A, C1_02320C_A, C1_02370C_A, C1_02430C_A, C1_02440C_A, PMP5, RSC2, C1_02760W_A, C1_02770W_A, C1_02800W_A, C1_02850W_A, C1_03140W_A, SIP3, C1_03540C_A,
C1_03580W_A, C1_03790C_A, C1_03880C_A, CIS308, C1_03950C_A, C1_04110W_A, C1_04180W_A, BST1, C1_04360C_A, C1_04580C_A, C1_04590W_A, C1_04710C_A, C1_04720W_A, C1_04980C_A, C1_04990C_A, C1_05150C_A, C1_05370C_A, C1_05520W_A, C1_05790W_A, C1_05800C_A, C1_05920W_A, C1_05930C_A, C1_06150W_A, C1_06320W_A, C1_06350W_A,
C1_06480C_A, C1_06500W_A, C1_06510C_A, C1_06540C_A, C1_06720C_A, C1_06750W_A, C1_07040C_A, RTT102, C1_07150W_A, C1_07160C_A, C1_07210C_A, C1_07220W_A, C1_07360W_A, C1_07690C_A, C1_07990C_A, C1_08350C_A, C1_08390C_A, C1_08610C_A, PRP11, C1_08680C_A, C1_08690W_A, C1_08730W_A, C1_08890C_A, C1_08900W_A, C1_09320C_A,
C1_09520C_A, C1_09540W_A, C1_09570W_A, C1_09610W_A, C1_09840C_A, C1_10120C_A, C1_10140C_A, C1_10190W_A, C1_10280C_A, C1_10310W_A, C1_10350C_A, C1_10360C_A, C1_10410W_A, C1_10560C_A, C1_10580C_A, C1_10820C_A, C1_10840C_A, C1_10850W_A, C1_10880W_A, C1_11080W_A, C1_11140W_A, C1_11260C_A, C1_11270W_A, C1_11320C_A, C1_11410C_A,
C1_11430W_A, C1_11670W_A, CIS312, C1_11720W_A, C1_11770C_A, C1_11920W_A, MMS2, C1_12660W_A, C1_12720C_A, C1_12740W_A, C1_12820C_A, C1_13030C_A, C1_13240W_A, C1_13250W_A, C1_13490C_A, C1_13560W_A, C1_13690C_A, SMF13, ATG12, C1_14090W_A, RSC8, C1_14320C_A, C1_14330W_A, C1_14580C_A, C2_00590W_A,
C2_00690W_A, C2_00700W_A, C2_01220W_A, C2_01310W_A, C2_01340W_A, NRI1, C2_01720C_A, C2_01730W_A, C2_01750C_A, C2_01760C_A, C2_01930C_A, C2_02090W_A, C2_02270C_A, C2_02280W_A, C2_02580W_A, C2_02750C_A, C2_03020C_A, C2_03140C_A, C2_03360W_A, C2_03460C_A, C2_03530W_A, MNN41, SNF6, C2_04080W_A, C2_04170C_A,
RIM111, C2_04480W_A, C2_04500W_A, C2_04620W_A, C2_04850C_A, C2_05330C_A, C2_05640W_A, C2_05710C_A, C2_05800C_A, C2_05810W_A, C2_05820W_A, C2_05990C_A, C2_06320W_A, C2_06440C_A, C2_06520C_A, C2_06530W_A, C2_06570C_A, SKY2, C2_06630C_A, C2_06800C_A, C2_06980W_A, C2_07220W_A, C2_07360W_A, C2_07510W_A, C2_07790C_A,
C2_07800W_A, C2_08100W_A, C2_08150W_A, C2_08160C_A, C2_08170W_A, C2_08200W_A, IRF1, C2_08910C_A, C2_08920W_A, C2_09030W_A, C2_09240C_A, C2_09250W_A, C2_09280C_A, C2_09290W_A, RHA1, C2_09480W_A, C2_09590C_A, C2_09820W_A, C2_09980W_A, C2_10050W_A, UBP8, C2_10170C_A, C3_00310C_A, C3_00360W_A, C3_00570C_A,
C3_00730W_A, C3_00790W_A, EIS1, C3_01150C_A, C3_01180C_A, C3_01310W_A, C3_01420C_A, C3_01430W_A, C3_01510W_A, C3_01640C_A, C3_01660W_A, C3_01680C_A, C3_01690W_A, C3_01850W_A, PAL1, PMP3, C3_01940C_A, C3_02030W_A, C3_02090C_A, PSP2, C3_02210C_A, C3_02290W_A, C3_02660W_A, C3_02710W_A, C3_02720W_A,
BET5, C3_03070W_A, C3_03230C_A, C3_03370C_A, C3_03410C_A, C3_03440C_A, C3_04730C_A, C3_04800C_A, C3_04810C_A, C3_04840C_A, C3_04970C_A, C3_05120C_A, C3_05160C_A, C3_05280C_A, C3_05290C_A, C3_05320W_A, C3_05440C_A, C3_05450C_A, C3_05990C_A, C3_06040W_A, C3_06160C_A, C3_06490W_A, C3_06670C_A, C3_06830C_A, C3_06860C_A,
C3_06920W_A, C3_06950W_A, C3_07170C_A, C3_07280C_A, C3_07290W_A, C3_07450C_A, C3_07460W_A, C3_07540C_A, C3_07550C_A, C3_07630C_A, C3_07930C_A, C3_07940W_A, C4_00470C_A, C4_00750C_A, C4_00950C_A, C4_01560C_A, C4_01720C_A, C4_01760W_A, C4_01910W_A, C4_02160C_A, C4_02170C_A, C4_02450W_A, C4_02720C_A, C4_02740W_A, C4_02770C_A,
C4_02780W_A, C4_02920W_A, C4_03000C_A, MGM1, C4_03080W_A, DNF3, C4_03300C_A, C4_03830W_A, C4_04010W_A, C4_04380C_A, C4_04390W_A, C4_04400C_A, SAK1, OMA1, C4_04560C_A, C4_04860W_A, C4_04870C_A, C4_05160C_A, C4_05260W_A, C4_05400C_A, C4_05580C_A, C4_05590W_A, C4_05900C_A, C4_05970W_A, C4_06170C_A,
C4_06420W_A, TCA17, C4_06470W_A, C4_06710W_A, SEM1, C4_07140W_A, C5_00030W_A, C5_00100C_A, C5_00510W_A, C5_00550C_A, UBC13, DNF2, C5_00790C_A, C5_00820W_A, C5_01090C_A, C5_01110W_A, C5_01430C_A, C5_01530C_A, C5_01540W_A, C5_02010C_A, C5_02280C_A, OPY1, SRG1, SPT8, C5_03260C_A,
C5_03410C_A, C5_03430W_A, C5_03440W_A, C5_03490C_A, C5_03670C_A, C5_03880C_A, CSU52, C5_03950W_A, C5_03960W_A, C5_03980W_A, C5_04010C_A, C5_04030W_A, C5_04140W_A, C5_04290C_A, C5_04410C_A, C5_04420W_A, C5_04480C_A, C5_04770W_A, C5_04900C_A, C5_04910W_A, C5_04960W_A, C5_05180W_A, C6_00290W_A, C6_00490W_A, C6_00730W_A,
C6_00760W_A, C6_00800C_A, C6_00810C_A, AIP5, C6_00920W_A, C6_00930C_A, C6_01220C_A, C6_01360W_A, C6_01370W_A, PMP1, C6_01590W_A, GBU1, C6_01780C_A, C6_01810W_A, C6_02090C_A, C6_02230W_A, C6_02410W_A, C6_02490C_A, C6_02660C_A, C6_02680W_A, C6_03360C_A, C6_03370W_A, C6_03470W_A, C6_03550C_A, C6_04140C_A,
C6_04150W_A, C6_04230W_A, C6_04250W_A, C7_00380W_A, C7_00760C_A, C7_00770W_A, C7_00920C_A, C7_01230C_A, FMP28, QCE1, C7_01430C_A, C7_01690W_A, C7_01910C_A, C7_02090C_A, C7_02100W_A, C7_02260W_A, LSM4, C7_03030W_A, C7_03160W_A, C7_03200C_A, C7_03210W_A, C7_03310W_A, C7_03480W_A, C7_03560W_A, SDD3,
C7_03760W_A, C7_03780C_A, C7_03890C_A, SSQ1, C7_04090C_A, C7_04210C_A, C7_04240C_A, C7_04340C_A, CAM1, CAN3, CAP1, CBF1, CBP1, CCN1, CCP1, CCS1, CCT2, CCT3, CCT5, CCT7, CDC12, CDC3, CDC34, CDC37, CDC4,
CDC48, CDC50, CDC55, CDR1, CDR4, CDS1, CEK1, CFL11, CHC1, CHS4, CHS8, CHT2, CHT3, CIP1, CIS2, CIT1, CLA4, CLG1, CLN3, CNT, COX15, CPH1, CPP1, CPR3, CPR6,
CRD2, CRM1, CRZ2, CR_00130C_A, CR_00290W_A, CR_00310C_A, CR_00370W_A, CR_00530W_A, CR_00810W_A, CR_00910W_A, CR_01280C_A, CR_01440C_A, CR_01490C_A, CR_01770C_A, CR_01780W_A, CR_01810C_A, CR_01820W_A, CR_02060W_A, CR_02270C_A, CR_02510W_A, CR_02630C_A, CR_02880W_A, CR_03120W_A, CR_03220C_A, CR_03230W_A,
CR_03250C_A, CR_03260W_A, CR_03310C_A, CR_03330W_A, CR_03470W_A, CR_03480W_A, CR_03730C_A, CR_03760W_A, CR_03780C_A, CR_03860C_A, CR_03870W_A, CR_03930C_A, CR_03940W_A, CR_03980W_A, CR_04500C_A, CR_04820W_A, MDM36, CR_05910W_A, CR_06040W_A, CR_06310W_A, CR_06450W_A, CR_06550C_A, YBH3, CR_06650C_A, CR_07080W_A,
CR_07480W_A, CR_07640C_A, CR_07830C_A, CR_07910C_A, CR_07920W_A, CR_08050C_A, CR_08300C_A, CR_08310C_A, CR_08330W_A, CR_08420W_A, CR_08480C_A, CR_08550W_A, CR_08830W_A, CR_09070C_A, CR_09190C_A, CR_09240C_A, CR_09310W_A, CR_09390C_A, CR_09410W_A, CR_09440C_A, CR_09460C_A, CR_09530C_A, CR_09580C_A, CR_09590W_A, CR_09620C_A,
CR_09670C_A, CR_09700W_A, CR_09840C_A, GNP2, CR_09930W_A, CR_09990W_A, CR_10260W_A, CR_10280W_A, CSE4, CTA4, CTA8, CTF1, CTR2, CUP9, CWH8, CYB5, CYC1, CYC3, CYP1, CYP5, CYR1, CYT1, CZF1, DAG7, DAL52,
DAP1, DBF4, DCK1, DCW1, DED1, DEF1, DHH1, DIP5, DOT4, DOT5, DPP1, DPP3, DUG3, DUR4, DYN1, EAF6, EAP1, ECM15, ECM21, ECM25, ECM29, ECM33, EFB1, EFG1, EHD3,
ELA1, ENA21, END3, ENO1, ENP2, ERG20, ERG24, ERG3, ERG6, ERO1, ESA1, EXO84, FAA2-1, FAA4, FAT1, FBA1, FCR1, FCR3, FDH3, FEN12, FET31, FET34, FGR10, FGR14, FGR17,
FGR27, FGR3, FGR37, FGR42, FGR50, FLC1, FOX2, FOX3, FRE10, FRE30, FRP3, FRP6, FRS2, FTR1, FTR2, GAC2, GAD1, GAL1, GAL10, GAL102, GAL7, GAP1, GAP2, GAP4, GAP6,
GCA1, GCF1, GCR3, GCS1, GDB1, GDE1, GDH2, GDS1, GEA2, GFA1, GGA2, GIM5, GIT3, GLC7, GLN1, GLO2, GLR1, GLT1, GLX3, GLY1, GNP1, GOR1, GPA2, GPD2, GPH1,
GPM1, GPR1, GPX2, GPX3, GRF10, GRP2, GRS1, GSC1, GSY1, GUT2, GZF3, HAP41, HAS1, HBR1, HBR2, HCA4, HCH1, HCM1, HDA1, HFL2, HGC1, HGT12, HGT16, HGT2, HGT6,
HGT7, HHF1, HHF22, HHO1, HHT2, HIP1, HIT1, HMG1, HMO1, HNM1, HNT1, HOL4, HOS3, HRQ2, HRR25, HSP104, HSP21, HSP60, HSP70, HSP78, HSP90, HST2, HST7, HTA1, HTA2,
HTB1, HWP1, HXK2, ICL1, IFA14, IFA21, IFD3, IFD6, IFE1, IFF8, IFM3, IFR1, IFR2, IFU5, IHD1, ILV6, IMH3, IML2, INN1, INT1, IPK1, IPL1, IPT1, IRE1, IRR1,
ISA1, ISU1, ITR1, JEM1, KAR2, KGD2, KIP2, KIP4, KIS2, KRE1, KRE30, KRE6, KRR1, LAS1, LCB2, LEU1, LHS1, LIP6, LMO1, LPD1, LRG1, LSP1, LYS143, LYS4, MAE1,
MAF1, MBP1, MDH1, MDH1-1, MDJ1, MDR1, MDS3, MED14, MED15, MED4, MET2, MET3, MGE1, MIA40, MIG1, MIH1, MIR1, MIS12, MIT1, MKK2, MLS1, MNN11, MNN12, MNN14, MNN22,
MNN24, MNT2, MOH1, MP65, C5_01700W_A, MPT5, MRF1, MRP7, MRT4, MSB1, MSB2, MSI3, MSN4, MSS4, MTM1, MYO1, MYO5, NAR1, NAT5, NCE102, NCE103, NDE1, NHP6A, NOC4, NOP4,
NOP6, NRG1, NSP1, NTH1, NUO1, NUP49, OLE1, OP4, OPI1, OPT1, OPT8, ORM1, OSM1, OXR1, OYE23, PAN1, PBP2, PDC11, PDE1, PDR16, PDX1, PEA2, PET9, PGA13, PGA14,
PGA16, PGA18, PGA23, PGA32, PGA38, PGA50, PGA55, PGA56, PGA59, PGA6, PGA62, PGK1, PHM5, PHM7, PHO4, PHO87, PHR1, PHR2, PIL1, PIN3, PIN4, PIR1, PLB3, PLB4.5, PLC2,
PMA1, PMR1, PMS1, PMT1, PMT6, POR1, POX1, POX18, PPT1, PPZ1, PRN1, PRN4, PRP42, PRS5, PRX1, PSY2, PTC8, PTH2, PTK2, PTP2, PTR22, PWP2, PYC2, PZF1, RAC1,
RAD16, RAD32, RAM2, RAS1, RAS2, RAT1, RAV2, RAX2, RBE1, RBF1, RBR3, RBT4, RCE1, RCK2, RCT1, REG1, RFA1, RFX2, RGS2, RHB1, RHD1, RHR2, RIA1, RIB1, RIM20,
RME1, RMT2, ROA1, ROB1, ROD1, ROT1, RPA12, RPL13, RPL14, RPL20B, RPL35, RPL43A, RPL4B, RPL6, RPM2, RPN1, RPN4, RPP1, RPP2B, RPS12, RPS15, RPS16A, RPS17B, RPS18, RPS20,
RPS24, RPS27A, RRN3, RTA4, RTG3, RVS162, SAM4, SAP10, SAP9, SBA1, SBP1, SCH9, SCO1, SCP1, SCT1, SDH12, SDS22, SDS24, SEC18, SEC22, SEO1, SFL1, SFP1, SGS1, SGT2,
SHA3, SIK1, SIM1, SIR2, SIS1, SKO1, SLC1, SLF1, KER1, SLN1, SLY41, SMF3, SMI1, SNO1, SNQ2, SNZ1, SOD1, SOD5, SOD6, SOK1, SPE2, SPO1, SPT3, SRB1, SRR1,
SSA2, SSB1, SSC1, SSD1, SSN6, SSR1, SSU1, SSU81, SSY1, SSY5, STE24, STE50, STF2, STI1, STP4, STR2, STT4, SUA71, SUI1, SUN41, SUR7, SUT1, SWI4, SWI6, TAC1,
TCC1, TCP1, TDH3, TEC1, TEF4, TEN1, TFA1, THI13, TIF4631, TIM17, TIP20, TLO8, TOM40, TOM70, TOS1, TPD3, TPI1, TPK2, TPO2, TPO3, TPO4, TPS2, TRX1, TRY6, TSA1,
TSA1B, TSR1, TTR1, TYE7, UAP1, UBC4, UBI4, UCF1, UGA3, UGA32, UGP1, UME6, VAC8, VAN1, VCX1, VRG4, WOR1, WOR2, WOR3, WSC1, WSC2, XUT1, YBP1, YCF1, YCK2,
YDJ1, YHB1, YKE2, YOX1, YPT31, YTH1, YUH2, YWP1, ZCF18, ZCF23, ZCF25, ZCF27, ZCF3, ZCF35, ZCF7, ZNC1, ZPR1, ZRT2, ZSF1, C7_01770W_A, C2_09210W_A, CR_04670C_A, C7_00650W_A, C3_04980W_A, CR_00550W_A,
C1_02560W_A, C2_10040W_A, C3_04240C_A, C4_04540C_A, C1_02140C_A, C1_13150W_A, C6_03510C_A, C1_12020W_A, C7_00640C_A, C4_01180W_A, C2_06060C_A, C5_04040C_A, CR_02480W_A, C3_00870W_A, C5_01860W_A, C7_03900W_A, C2_09410W_A, C4_02380W_A, C4_02730C_A, C7_03740C_A, C6_01660C_A, C1_06140C_A, C6_01250W_A, C7_04220W_A, C1_01500W_A,
C5_04820W_A, C3_07720C_A, C1_10370W_A

Chip-on-chip (direct evidence; PMID 30014253). Strain SC5314. Condition: Control, YPD, 30.C. Genes bound (726):
ACS1, ADH1, ADK1, AGO1, AHA1, AHP1, AHP2, AHR1, ALG6, ALP1, ALR1, ALS1, ALS3, ALS4, AMO2, AOX1, AOX2, APE3, APL4, AQY1, ARO10, ASR1, AXL2, BEM2, BGL2,
BLP1, BMT1, BMT9, BNI4, BOI2, BRG1, BUD20, C1_00210C_A, C1_00410C_A, C1_00420W_A, C1_00760W_A, C1_00790W_A, C1_00920W_A, C1_01130W_A, GAC1, C1_01510W_A, C1_01620C_A, C1_02320C_A, C1_02440C_A, PMP5, C1_02760W_A, SIP3, C1_03870C_A, C1_03990W_A, C1_04180W_A,
BST1, C1_04280C_A, C1_04370C_A, C1_04590W_A, C1_04620W_A, C1_04940C_A, C1_04960C_A, C1_04970W_A, C1_04990C_A, C1_05150C_A, C1_05370C_A, C1_05540C_A, C1_05750C_A, C1_05830W_A, C1_05890W_A, C1_05900W_A, C1_05920W_A, C1_05980W_A, C1_06320W_A, C1_06350W_A, C1_06360W_A, C1_06400C_A, C1_06410W_A, C1_06820W_A, C1_07100C_A,
C1_07160C_A, C1_07220W_A, C1_07390W_A, C1_07590C_A, C1_07650W_A, C1_07660W_A, C1_07690C_A, YPK1, MNN47, C1_09520C_A, C1_09610W_A, C1_10140C_A, C1_10230C_A, C1_10280C_A, C1_10310W_A, C1_10350C_A, C1_10580C_A, C1_10980W_A, C1_11080W_A, C1_11110C_A, C1_11270W_A, C1_11320C_A, C1_11860W_A, C1_11950W_A, C1_11970C_A,
C1_12350W_A, C1_12690C_A, C1_12740W_A, C1_12910W_A, C1_13240W_A, CGA1, C1_13430C_A, C1_13650C_A, C2_00350W_A, C2_01340W_A, ENT2, C2_01750C_A, C2_01760C_A, C2_02190C_A, ZRC1, C2_02220C_A, C2_02260W_A, C2_03020C_A, C2_03460C_A, C2_03700W_A, C2_03900C_A, C2_04080W_A, C2_04130W_A, C2_04740C_A, C2_04750W_A,
C2_05570C_A, C2_05640W_A, C2_05710C_A, C2_05990C_A, C2_06520C_A, C2_06570C_A, SKY2, C2_06630C_A, C2_06740W_A, C2_07720C_A, YCK22, C2_08540C_A, FPK1, IRF1, C2_08920W_A, C2_08990C_A, C2_09000C_A, C2_09250W_A, C2_09610W_A, C2_09980W_A, C2_10060C_A, UBP8, C3_00360W_A, C3_00730W_A, C3_01130C_A,
C3_01150C_A, C3_01180C_A, C3_01590W_A, C3_01900C_A, C3_01940C_A, C3_01970C_A, C3_02330C_A, C3_02340W_A, YSY6, C3_02710W_A, BET5, DNF1, C3_03380W_A, C3_03410C_A, C3_03540W_A, C3_03860W_A, C3_04410C_A, C3_04590W_A, C3_04840C_A, C3_05160C_A, C3_05320W_A, C3_05360C_A, RTK1, C3_05430W_A, C3_05440C_A,
C3_05450C_A, C3_05460W_A, C3_05660C_A, C3_05840W_A, C3_05860C_A, C3_05880C_A, C3_05990C_A, C3_06040W_A, C3_06800C_A, C3_06860C_A, C3_06950W_A, C3_06990W_A, C3_07070C_A, C3_07100C_A, C4_00580W_A, C4_00750C_A, C4_00950C_A, C4_01300W_A, C4_01730C_A, C4_01760W_A, C4_01860C_A, C4_02450W_A, C4_02510W_A, C4_02520C_A, C4_02720C_A,
C4_03300C_A, C4_03310C_A, C4_03320W_A, C4_03810W_A, C4_03960W_A, C4_04010W_A, C4_04860W_A, C4_05160C_A, C4_05250W_A, C4_05330C_A, C4_05580C_A, C4_05590W_A, C4_05740C_A, C4_05790W_A, C4_05900C_A, SYF1, TCA17, C4_06470W_A, C4_06710W_A, C4_07140W_A, C5_00390C_A, C5_00510W_A, C5_00550C_A, UBC13, C5_01110W_A,
C5_02280C_A, C5_02360C_A, OPY1, SRG1, C5_02510C_A, C5_02520W_A, C5_02590C_A, HIR2, RUT1, CSU52, C5_03930C_A, C5_03960W_A, C5_03970W_A, C5_04010C_A, C5_04410C_A, C5_04420W_A, C5_04870W_A, C5_04940W_A, C5_04950C_A, C6_00290W_A, C6_00490W_A, C6_00760W_A, C6_00800C_A, C6_00810C_A, C6_00920W_A,
C6_01550C_A, C6_01560W_A, C6_01590W_A, C6_01780C_A, C6_02090C_A, C6_02150C_A, C6_02160W_A, C6_02280W_A, C6_02330W_A, C6_02410W_A, C6_02680W_A, C6_02940C_A, C6_02970C_A, C6_02980C_A, C6_03320W_A, C6_03360C_A, C6_03370W_A, C6_03390W_A, C6_03420W_A, C6_04190C_A, C6_04280W_A, C6_04290W_A, C7_00350C_A, C7_00770W_A, C7_00830C_A,
C7_00880C_A, C7_00920C_A, C7_01320W_A, C7_01380W_A, C7_01390W_A, C7_01430C_A, C7_01510W_A, C7_01680C_A, C7_02220C_A, C7_02350C_A, LSM4, C7_02540W_A, C7_03000C_A, C7_03270W_A, C7_03310W_A, C7_03480W_A, C7_03560W_A, C7_03730C_A, C7_03760W_A, C7_03830C_A, C7_03840W_A, C7_04090C_A, C7_04210C_A, CAM1, CAN2,
CAN3, CAT2, CBF1, CBP1, CCN1, CCP1, CCS1, CCT3, CCT5, CDC3, CDC34, CDC37, CDC43, CDC47, CDR11, CEF3, CEK1, CHS4, CHT3, CKB2, CLB2, CLG1, CLN3, CMP1, CNT,
COX2, COX4, CPH1, CPR6, CRM1, CRZ1, CRZ2, CR_00130C_A, CR_00280C_A, CR_00310C_A, CR_00370W_A, CR_00650W_A, CR_00910W_A, CR_01260W_A, CR_01440C_A, ACU1, CR_01780W_A, FRK1, CR_02270C_A, CR_02390W_A, CR_02510W_A, CR_02570C_A, CR_02670C_A, CR_02680W_A, ATG13,
CR_02930W_A, CR_03250C_A, CR_03730C_A, CR_03780C_A, CR_03860C_A, CR_03870W_A, INO80, CR_04830C_A, CR_04970C_A, CR_05680C_A, CR_05750W_A, CR_05800C_A, CR_06040W_A, CR_06140W_A, CR_06580W_A, CR_06980W_A, CR_07640C_A, CR_07840C_A, CR_08050C_A, CR_08260C_A, CR_08270W_A, CR_08300C_A, CR_08420W_A, CR_08470W_A, CR_08740W_A,
SLP3, CR_09070C_A, CR_09390C_A, CR_09410W_A, CR_09440C_A, CR_09460C_A, CR_09510C_A, CR_09580C_A, CR_09610C_A, CSH1, CSI2, CTA8, CTF1, CTN1, CTN3, CUE5, CUP9, CWH8, CYC3, CYP1, CZF1, DBF2, DBP2, DFG5, DFI1,
DHH1, DOT4, DPM1, DPP1, DPP3, DRE2, DSE1, DUG3, DUR1,2, EAF3, EAF6, EAP1, ECM21, ECM25, ECM33, ECM331, ECM38, EFG1, EMP24, ENG1, ERG11, ERG12, ERG28, FAV2, FBA1,
FCR1, FGR17, FGR3, FGR37, FGR42, FLC1, FRP3, GAP6, GCA1, GDB1, GDS1, GEF2, GFA1, GIG1, GLC3, GLT1, GLY1, GND1, GOR1, GPD2, GPR1, GPX1, GPX2, GPX3, GRP2,
GRR1, GSL1, GSY1, GVP36, GZF3, HAP41, HBR2, HCM1, HEX3, HGC1, HGT1, HGT12, HGT2, HGT20, HHF22, HHT1, HHT2, HMG1, HSL1, HSM3, HSP104, HSP21, HSP60, HSP70, HSP78,
HSP90, HTA1, HTA2, HYR3, IDP2, IFF8, IFH1, IHD1, ILV3, ILV5, IML2, INN1, IRA2, IRE1, ISU1, JEN1, KAR2, KEM1, KGD2, KIC1, KRE6, KRE62, LEU1, LIP1, LRG1,
LSC2, LSP1, LTE1, LYS1, LYS142, MAF1, MAK16, MAS2, MBP1, MDM34, MDR1, MDS3, MET6, MGE1, MIA40, MIG1, MLP1, MLS1, MLT1, MNN11, MNN12, MNT4, MOH1, MPT5, MRE11,
MSI3, MSN4, MSS4, MSW1, MVB12, MYO1, NAD4L, NBP2, NDE1, NRM1, OFI1, OPI1, OPT6, ORM1, OSM1, OYE23, PAM18, PBS2, PCK1, PCL1, PCL5, PCL7, PDC11, PDR16, PEA2,
PEX14, PEX22, PFK2, PGA13, PGA23, PGA32, PGA34, PGA38, PGA41, PGA53, PGA55, PGA58, PGA59, PGA62, PGA63, PGK1, PHM5, PHO23, PIL1, PIN4, PLB3, PMA1, PMC1, POL32, POR1,
POX1-3, PPS1, PPZ1, PRN4, PRT1, PST1, PTC8, PTH2, PTK2, PTP3, PTR2, PUF3, PUT1, RAC1, RAD59, RAM1, RAS1, RAS2, RAT1, RAX1, RAX2, RBT4, RFC3, RCK2, RCN1,
RCT1, REG1, RFG1, RFX1, RGS2, RGT1, RHB1, RHO1, RIB4, RIM15, RIM8, RIX7, RKI1, RME1, RMP1, ROB1, RPA12, RPL13, RPL40B, RPN4, RPS1, RPS12, RPS20, RRD1, RRP9,
RTA4, RTF1, RTG3, RTT101, SAM37, SAP9, SBA1, SBP1, SCP1, SCT1, SDS24, SEC12, SEC14, SEO1, SFL1, SFP1, SHA3, SIM1, SIR2, SLC1, SLF1, SMD3, SNO1, SOD1, SOD6,
SOK1, SPA2, SPE2, SPO75, SPT23, SSC1, SSN3, STI1, STP2, STP4, SUR7, SUT1, SWE1, SWI4, SWR1, TAC1, TEC1, TEF4, TEP1, TFA1, TIP20, TLO34, TOA2, TOS1, TPK1,
TPO2, TPO3, TPO4, TPS2, TRR1, TRX1, TRY6, TSR1, UEC1, UGT51C1, URE2, USO6, UTP15, UTP20, VAC8, VPH1, VRG4, WHI3, WOR2, WOR3, YCF1, YHB1, YOX1, YPT31, YTH1,
YWP1, ZCF15, ZCF16, ZCF35, ZCF6, ZNC1, ZPR1, ZSF1, ZWF1, C2_08300C_A, CR_05320C_A, C1_12460C_A, C6_04200C_A, C7_00650W_A, C1_04250C_A, C3_04240C_A, C4_06750C_A, C7_02230W_A, CR_01160W_A, C5_01860W_A, C3_03240C_A, C4_02380W_A, C4_02730C_A, C5_03340W_A, C2_00990W_A,
C5_04820W_A

Chip-on-chip (direct evidence; PMID 30014253). Strain SC5314. Condition: Iron starvation (YPD + 150 microM BPS). Genes bound (689):
ACS1, ADH1, ADK1, AGO1, AHA1, AHP1, AHP2, AHR1, ALG6, ALP1, ALR1, ALS1, ALS3, AMO2, AOX1, AOX2, APE2, APE3, APL4, AQY1, ARO10, ASR1, AVT1, AXL2, BMT1,
BMT9, BNI4, BOI2, BRG1, BUD20, C1_00210C_A, C1_00410C_A, C1_00760W_A, C1_00790W_A, C1_00920W_A, C1_01130W_A, GAC1, C1_01510W_A, C1_01620C_A, C1_02320C_A, C1_02440C_A, PMP5, C1_02760W_A, SIP3, C1_03870C_A, C1_03990W_A, C1_04180W_A, C1_04280C_A, C1_04370C_A, C1_04590W_A,
C1_04620W_A, C1_04960C_A, C1_04970W_A, C1_04990C_A, C1_05150C_A, C1_05370C_A, C1_05540C_A, C1_05750C_A, C1_05830W_A, C1_05890W_A, C1_05900W_A, C1_05920W_A, C1_05980W_A, C1_06320W_A, C1_06350W_A, C1_06360W_A, C1_06400C_A, C1_06410W_A, C1_06820W_A, C1_07100C_A, C1_07160C_A, C1_07220W_A, C1_07390W_A, C1_07590C_A, C1_07650W_A,
C1_07660W_A, C1_07690C_A, C1_07990C_A, YPK1, MNN47, C1_09520C_A, C1_09610W_A, C1_10140C_A, C1_10280C_A, C1_10310W_A, C1_10350C_A, C1_10580C_A, C1_10980W_A, C1_11080W_A, C1_11110C_A, C1_11270W_A, C1_11320C_A, C1_11860W_A, C1_11950W_A, C1_11970C_A, C1_12350W_A, C1_12690C_A, C1_12740W_A, C1_12910W_A, C1_13240W_A,
CGA1, C1_13430C_A, C1_13650C_A, C2_00350W_A, C2_01340W_A, ENT2, C2_01750C_A, C2_01760C_A, C2_02190C_A, ZRC1, C2_02220C_A, C2_03020C_A, C2_03460C_A, C2_03700W_A, C2_03900C_A, C2_04080W_A, C2_04130W_A, C2_04740C_A, C2_04750W_A, C2_05570C_A, C2_05640W_A, C2_05710C_A, C2_05990C_A, C2_06520C_A, C2_06570C_A,
SKY2, C2_06630C_A, C2_06740W_A, C2_07720C_A, YCK22, C2_08540C_A, IRF1, C2_08920W_A, C2_08990C_A, C2_09000C_A, C2_09250W_A, C2_09980W_A, C2_10060C_A, UBP8, C3_00360W_A, C3_00730W_A, C3_01130C_A, C3_01150C_A, C3_01180C_A, C3_01590W_A, C3_01940C_A, C3_01970C_A, YSY6, C3_02710W_A, BET5,
C3_03070W_A, DNF1, C3_03410C_A, C3_03540W_A, C3_03860W_A, C3_04410C_A, C3_04590W_A, C3_04810C_A, C3_04840C_A, C3_05160C_A, C3_05320W_A, C3_05360C_A, C3_05440C_A, C3_05450C_A, C3_05460W_A, C3_05660C_A, C3_05840W_A, C3_05860C_A, C3_05880C_A, C3_05990C_A, C3_06040W_A, C3_06680C_A, C3_06800C_A, C3_06860C_A, C3_06950W_A,
C3_06990W_A, C3_07070C_A, C3_07100C_A, DRS2, C3_07280C_A, C4_00580W_A, C4_00750C_A, C4_00860C_A, C4_00950C_A, C4_01300W_A, C4_01730C_A, C4_01760W_A, C4_01860C_A, C4_02450W_A, C4_02510W_A, C4_02520C_A, C4_02720C_A, C4_03300C_A, C4_03320W_A, C4_03500C_A, C4_03810W_A, C4_03960W_A, C4_04010W_A, C4_04860W_A, C4_05160C_A,
C4_05250W_A, C4_05330C_A, C4_05580C_A, C4_05590W_A, C4_05740C_A, C4_05790W_A, SYF1, TCA17, C4_06470W_A, C4_06710W_A, C4_07140W_A, C5_00390C_A, C5_00510W_A, C5_00550C_A, UBC13, C5_01110W_A, C5_01230C_A, C5_02280C_A, C5_02360C_A, OPY1, SRG1, C5_02510C_A, C5_02520W_A, C5_02590C_A, HIR2,
RUT1, CSU52, C5_03930C_A, C5_03960W_A, C5_03970W_A, C5_04010C_A, C5_04410C_A, C5_04420W_A, C5_04870W_A, C5_04940W_A, C5_04950C_A, C6_00290W_A, C6_00490W_A, C6_00760W_A, C6_00800C_A, C6_00810C_A, C6_00900C_A, C6_00920W_A, C6_01550C_A, C6_01560W_A, C6_01590W_A, C6_01780C_A, C6_02090C_A, C6_02160W_A, C6_02280W_A,
C6_02330W_A, C6_02410W_A, C6_02680W_A, C6_02940C_A, C6_02970C_A, C6_02980C_A, C6_03320W_A, C6_03360C_A, C6_03370W_A, C6_03390W_A, C6_03420W_A, C6_04190C_A, C6_04280W_A, C6_04290W_A, C7_00350C_A, C7_00770W_A, C7_00830C_A, C7_00880C_A, C7_00920C_A, C7_01320W_A, C7_01380W_A, C7_01390W_A, C7_01430C_A, C7_01510W_A, C7_01680C_A,
C7_02220C_A, C7_02350C_A, C7_02450W_A, LSM4, C7_02540W_A, C7_03000C_A, C7_03270W_A, C7_03310W_A, C7_03480W_A, C7_03560W_A, C7_03730C_A, C7_03760W_A, C7_03830C_A, C7_03840W_A, C7_04090C_A, C7_04210C_A, CAM1, CAN2, CAN3, CAT2, CBF1, CBP1, CCP1, CCS1, CCT3,
CCT5, CDC3, CDC34, CDC37, CDC43, CDC47, CDR11, CEF3, CEK1, CHS4, CHT3, CKB2, CLB2, CLG1, CLN3, CMP1, COX2, COX4, CPR6, CRG1, CRZ1, CRZ2, CR_00130C_A, CR_00310C_A, CR_00370W_A,
CR_00910W_A, CR_01260W_A, CR_01440C_A, ACU1, CR_01780W_A, FRK1, CR_02270C_A, CR_02390W_A, CR_02510W_A, CR_02570C_A, CR_02670C_A, CR_02680W_A, ATG13, CR_02930W_A, CR_03250C_A, CR_03730C_A, CR_03780C_A, CR_03860C_A, CR_03870W_A, INO80, CR_04830C_A, CR_04970C_A, CR_05680C_A, CR_05800C_A, CR_06040W_A,
CR_06140W_A, CR_06580W_A, CR_06980W_A, CR_07640C_A, CR_07840C_A, CR_08050C_A, CR_08260C_A, CR_08270W_A, CR_08300C_A, CR_08420W_A, CR_08470W_A, SLP3, CR_09070C_A, CR_09390C_A, CR_09410W_A, CR_09440C_A, CR_09460C_A, CR_09510C_A, CR_09580C_A, CR_09610C_A, CR_10230W_A, CSH1, CTA8, CTF1, CTF18,
CTN1, CTN3, CUE5, CUP9, CWH8, CYC3, CYP1, CZF1, DBF2, DBP2, DFG5, DFI1, DHH1, DOT4, DPM1, DPP1, DPP3, DRE2, DSE1, DUG3, EAF6, EAP1, ECM21, ECM25, ECM33,
ECM331, ECM38, EFG1, EMP24, ENG1, ERG11, ERG28, FAV2, FBA1, FCR1, FGR17, FGR3, FGR37, FGR42, FGR47, FLC1, FMA1, FRP3, GAP6, GCA1, GDB1, GDS1, GEF2, GFA1, GIG1,
GLC3, GLT1, GLY1, GND1, GOR1, GPD2, GPR1, GPX1, GPX2, GPX3, GRP2, GRR1, GSY1, GVP36, HAP41, HBR2, HCM1, HEX3, HGC1, HGT1, HGT12, HGT2, HGT20, HHF22, HHT1,
HHT2, HSL1, HSM3, HSP104, HSP21, HSP60, HSP70, HSP78, HSP90, HTA1, HTA2, HYR1, HYR3, IDP2, IFD3, IFF8, IFH1, IHD1, ILV5, IML2, INN1, IRA2, IRE1, ISA1, ISU1,
KAR2, KGD2, KIC1, KRE6, KRE62, LEU1, LRG1, LSC2, LSP1, LTE1, LYS1, LYS142, MAF1, MAK16, MAS2, MBP1, MDM34, MDR1, MET6, MGE1, MIA40, MIG1, MLS1, MLT1, MNN11,
MNN12, MOH1, MPT5, MRE11, MSI3, MSN4, MSS4, MSW1, MVB12, MYO1, NAD4L, NDE1, NRM1, OLE1, OPI1, OPT6, ORM1, OSM1, OYE23, PAM18, PBS2, PCK1, PCL1, PCL7, PDC11,
PDR16, PEA2, PEX14, PEX22, PFK2, PGA13, PGA23, PGA32, PGA34, PGA41, PGA53, PGA55, PGA58, PGA59, PGA62, PGA63, PGK1, PHO23, PIL1, PIN4, PMA1, PMC1, POL32, POR1, PPS1,
PPZ1, PRN4, PRT1, PST1, PTC8, PTH2, PTK2, PTP3, PTR2, PUF3, PUT1, RAC1, RAD59, RAS1, RAS2, RAT1, RAX1, RAX2, RBP1, RBT4, RFC3, RCK2, REG1, RFG1, RFX1,
RGS2, RGT1, RHB1, RHO1, RIM8, RKI1, RME1, RMP1, ROB1, RPL13, RPL40B, RPN3, RPN4, RPP2A, RPS1, RPS12, RPS20, RRD1, RRP9, RTA4, RTG3, RTT101, SAM37, SAP9, SBA1,
SBP1, SCP1, SCT1, SDS24, SEC12, SEC14, SFL1, SFP1, SHA3, SIM1, SLC1, SLF1, SMD3, SOD1, SOD6, SOK1, SPA2, SPE2, SPO75, SPT23, SSC1, SSN3, STI1, STP4, SUA71,
SUR7, SUT1, SWE1, SWI4, TAC1, TDH3, TEC1, TEF4, TEP1, TFA1, TIP20, TLO34, TOS1, TPO2, TPO3, TPO4, TPS2, TRR1, TRX1, TRY6, TSR1, URE2, USO6, UTP15, UTP20,
VAC8, VPH1, VRG4, WHI3, WOR2, WOR3, YCF1, YHB1, YOX1, YPT31, YTH1, YWP1, ZCF15, ZCF16, ZCF35, ZCF6, ZNC1, ZPR1, ZSF1, ZWF1, C2_08300C_A, CR_05320C_A, C1_12460C_A, C6_04200C_A, C7_00650W_A,
C1_04250C_A, C3_04240C_A, C4_06750C_A, C7_02230W_A, C5_01860W_A, C3_03240C_A, C4_02380W_A, C4_02730C_A, C2_05120C_A, C5_03340W_A, C2_00990W_A, C7_04220W_A, C5_04820W_A, C3_07720C_A

RT-PCR - wt vs TF mutant (indirect evidence; PMID 27226156). Strain SC5314. Condition: 15 min heatshock (42.C). Genes positively regulated (6):
ALS1, ALS3, HSP104, HSP21, HSP90, ROB1
